Organism: Escherichia coli O6:K15:H31 (strain 536 / UPEC)

Member: Phosphatidylglycerol--prolipoprotein diacylglyceryl transferase, gene lgt (ECP_2841), UniProt Q0TE04, EC 2.5.1.145
  L-cysteinyl-[prolipoprotein] + a 1,2-diacyl-sn-glycero-3-phospho-(1'-sn-glycerol) = an S-1,2-diacyl-sn-glyceryl-L-cysteinyl-[prolipoprotein] + sn-glycerol 1-phosphate + H(+) [RHEA:56712]
  Location: Cell inner membrane; Multi-pass membrane protein
  Function: Catalyzes the transfer of the diacylglyceryl group from phosphatidylglycerol to the sulfhydryl group of the N-terminal cysteine of a prolipoprotein, the first step in the formation of mature lipoproteins.
  Evidence for the pathway: by sequence model

Pathway: lipoprotein biosynthesis (diacylglyceryl transfer) (protein modification) in Escherichia coli O6:K15:H31 (strain 536 / UPEC).
